Text mining of the figure suggests these Homo sapiens genes: HABP2, ILK, CD44, IK, SMAD3, MED27, PTGIS, VIM, KRT8, PFKFB3, ISG15

Caption: The MetaCore software platform was used to construct the diagram shown. The 15 genes targeted by the basal-like–specific hits from the shRNA screen and links among them based on published findings are included in the network. Genes targeted by screening hits are marked with red concentric circles. Red and green arrows indicate inhibitory and activating interactions, respectively. Gray arrows indicate interactions between substrate and reaction or reaction and product or indicate unspecified effects.
Paper: The JAK2/STAT3 signaling pathway is required for growth of CD44+CD24– stem cell–like breast cancer cells in human tumors             . Lauren L.C. Marotta, et al. J Clin Invest. 2011 Jul 1;121(7):2723-2735. PMC3223826, F5
Pathway figure: JAK2/STAT3 signaling pathway is required for growth of CD44+CD24– stem cell–like breast cancer cells in human tumors
